Possible Homo sapiens genes, matched automatically to the figure's text: BMP4, DHH, IHH
Possible Mus musculus genes, matched automatically to the figure's text: Bmp4, 106821731, Dhh, Ihh

Caption: Model for the role of Hedgehog in the recovery of the BMP4-dependent stress erythropoiesis pathway in the spleen.
Paper: Maintenance of the BMP4-dependent stress erythropoiesis pathway in the murine spleen requires hedgehog signaling. John M. Perry, et al. Blood. 2009 Jan 22;113(4):911-918. PMC2630276, F7
Pathway figure: Model for the role of Hedgehog in the recovery of the BMP4-dependent stress erythropoiesis pathway in the spleen
